Organism: Homo sapiens
Category: Drug Action

## Compounds and other labels in the diagram
Degarelix

Pathway: Degarelix Drug Metabolism Action Pathway (PW145740)